EC 4.2.3.29: ent-sandaracopimaradiene synthase (BRENDA)
Reaction: ent-copalyl diphosphate = ent-sandaracopimara-8(14),15-diene + diphosphate
Class: Lyases > Carbon-oxygen lyases > Acting on phosphates
Synonyms: ent-(sandaraco)pimar-8(14),15-diene synthase, OsKS10, OsKSL10
BRENDA pathways: diterpene phytoalexins precursors biosynthesis
KEGG pathways: Biosynthesis of secondary metabolites; Diterpenoid biosynthesis
MetaCyc pathways: diterpene phytoalexins precursors biosynthesis

Otomo, K.; Kanno, Y.; Motegi, A.; Kenmoku, H.; Yamane, H.; Mitsuhashi, W.; Oikawa, H.; Toshima, H.; Itoh, H.; Matsuoka, M.; Sassa, T.; Toyomasu, T. Diterpene cyclases responsible for the biosynthesis of phytoalexins, momilactones A, B, and oryzalexins A-F in rice (2004), Biosci. Biotechnol. Biochem., 68, 2001-2006.
Organisms: Oryza sativa
Protein: KSL10 (Q2QQJ5) (fragment)
Natural substrates and products: ent-copalyl diphosphate -> ent-pimara-8(14),15-diene + diphosphate (the enzyme is involved in the biosynthesis of oryzalexins A-F, phytoalexin biosynthesis)
Substrates and products: ent-copalyl diphosphate -> ent-sandaracopimara-8(14),15-diene + diphosphate
Names used: OsKS10

Kanno, Y.; Otomo, K.; Kenmoku, H.; Mitsuhashi, W.; Yamane, H.; Oikawa, H.; Toshima, H.; Matsuoka, M.; Sassa, T.; Toyomasu, T. Characterization of a rice gene family encoding type-A diterpene cyclases (2006), Biosci. Biotechnol. Biochem., 70, 1702-1710.
Organisms: Oryza sativa
Protein: KSL10 (Q2QQJ5) (fragment)
Substrates and products: ent-copalyl diphosphate -> ent-sandaracopimara-8(14),15-diene + diphosphate
Source tissue: leaf (the transcript of OsKS10 increases strongly after UV irradiation)
Names used: OsKS10

Xu, M.; Wilderman, P.R.; Morrone, D.; Xu, J.; Roy, A.; Margis-Pinheiro, M.; Upadhyaya, N.M.; Coates, R.M.; Peters, R.J. Functional characterization of the rice kaurene synthase-like gene family (2007), Phytochemistry, 68, 312-326.
Organisms: Oryza sativa
Natural substrates and products: OsKSL10, is induced by either fungal elicitor or UV-irradiation
Names used: ent-(sandaraco)pimar-8(14),15-diene synthase; OsKSL10

Morrone, D.; Hillwig, M.L.; Mead, M.E.; Lowry, L.; Fulton, D.B.; Peters, R.J. Evident and latent plasticity across the rice diterpene synthase family with potential implications for the evolution of diterpenoid metabolism in the cereals (2011), Biochem. J., 435, 589-595.
Organisms: Oryza sativa
Protein: KSL10 (Q2QQJ5)
Substrates and products: ent-copalyl diphosphate -> ent-pimara-8(14),15-diene + diphosphate; additionally converts syn-copalyl diphosphate into syn-labda-8(17),12E,14-triene
KM: KM value for substrate syn-copalyl diphosphate is 0.005 mM; 0.0006 mM for ent-copalyl diphosphate (22°C, pH not specified in the publication)
kcat: Kcat value for substrate syn-copalyl diphosphate is 0.00083 per s; 0.00033 s-1 for ent-copalyl diphosphate (22°C, pH not specified in the publication)
kcat/KM: Kcat/KM value for substrate syn-copalyl diphosphate is 0.17 per s and mM; 0.55 mM-1 s-1 for ent-copalyl diphosphate (22°C, pH not specified in the publication)
Cloning: expression as glutathione-S-transferase fusion protein

Toyomasu, T.; Miyamoto, K.; Shenton, M.R.; Sakai, A.; Sugawara, C.; Horie, K.; Kawaide, H.; Hasegawa, M.; Chuba, M.; Mitsuhashi, W.; Yamane, H.; Kurata, N.; Okada, K. Characterization and evolutionary analysis of ent-kaurene synthase like genes from the wild rice species Oryza rufipogon (2016), Biochem. Biophys. Res. Commun., 480, 402-408 .
Organisms: Oryza rufipogon, Oryza sativa Japonica Group
Protein: A0A1L7NUB5, A0A2Z6BAT9 (A0A1L7NUB5: cv. W106; A0A2Z6BAT9: cv. W1943) [Oryza rufipogon]; KSL10 (Q2QQJ5) [Oryza sativa Japonica Group]
Natural substrates and products: ent-copalyl diphosphate -> ent-sandaracopimara-8(14),15-diene + diphosphate [Oryza rufipogon, Oryza sativa Japonica Group]
Metals and ions: Mg2+ (required) [Oryza rufipogon, Oryza sativa Japonica Group]
Function: evolution (enzymes KSLs belong to the type A/class I terpene synthase family) [Oryza rufipogon, Oryza sativa Japonica Group]; metabolism (LC-MS/MS analyses show that oryzalexins A and C are not detected in either accession W0106 or W1943. Oryzalexins E and F, which are not detected in the two Or accessions, are also undetectable in Oryza sativa cv. Nipponbare. OrKSL10 and OrKSL10ind cannot usually produce ent-sandaracopimaradiene strongly suggesting that no accumulation of oryzalexins A-F is possible in either of the two Or accessions) [Oryza rufipogon]; recombinant isozymes OrKSL10j (from cv. W106) and OrKSL10ind (from cv. W1943) have similar activity [Oryza rufipogon]; physiological function (OrKSL10j and OrKSL10ind encode ent-sandaracopimaradiene synthase responsible for the biosynthesis of oryzalexins A-F) [Oryza rufipogon]; physiological function (OsKSL10 encodes ent-sandaracopimaradiene synthase responsible for the biosynthesis of oryzalexins A-F, but oryzalexins E and F are undetectable in Oryza sativa cv. Nipponbare, they are also undetectable in Oryza rufipogon accessions W106 and W1943) [Oryza sativa Japonica Group]
Source tissue: leaf [Oryza rufipogon, Oryza sativa Japonica Group]
Cloning: gene KSL10, sequence comparisons and phylogenetic analysis and tree [Oryza sativa Japonica Group]; gene KSL10i, sequence comparisons and phylogenetic analysis and tree [Oryza rufipogon]; gene KSL10j, sequence comparisons and phylogenetic analysis and tree [Oryza rufipogon]
Names used: ent-kaurene synthase like 10 (UniProt) [Oryza rufipogon]; ent-sandaracopimaradiene synthase [Oryza rufipogon, Oryza sativa Japonica Group]; KS like 10 [Oryza sativa Japonica Group]; KSL10 [Oryza sativa Japonica Group]; KSL10i [Oryza rufipogon]; KSL10j [Oryza rufipogon]; OrKSL10i [Oryza rufipogon]; OrKSL10j [Oryza rufipogon]; OsKSL10 [Oryza sativa Japonica Group]

Jackson, A.; Hershey, D.; Chesnut, T.; Xu, M.; Peters, R. Biochemical characterization of the castor bean ent-kaurene synthase(-like) family supports quantum chemical view of diterpene cyclization (2014), Phytochemistry, 103, 13 .
Organisms: Ricinus communis
Reaction and mechanism: ent-copalyl diphosphate = ent-sandaracopimara-8(14),15-diene + diphosphate (reaction via ent-isopimaranyl intermediate)
Natural substrates and products: ent-copalyl diphosphate -> ent-sandaracopimaradiene + diphosphate
Substrates and products: ent-copalyl diphosphate -> ent-sandaracopimaradiene + diphosphate (isozyme RcKSL3 produces ent-sandaracopimaradiene (94%) along with small amounts of ent-labdatriene (3%) and ent-pimaradiene (3%)); enzyme product analysis by GC-MS
Function: evolution (plants have extensively diversified their arsenal of labdane-related diterpenoids (LRDs), in part via gene duplication and neo-functionalization of the ancestral ent-kaurene synthase (KS) required for gibberellin metabolism. Ricinus communis contains 4 RcKSL isozymes, molecular phylogenetic analysis indicates that RcKS(L)1 is significantly more closely related to dicotyl ent-kaurene synthases (KSs), while the other three, RcKSL2-4, cluster separately. RcKSL2-4 are in close proximity to each other, within a region of 65 kb, with RcKSL2 and 4 occurring as a tandem gene pair. RcKS(L)1 is the only isozyme to react with ent-CPP producing small amounts of ent-kaurene, and is referred to as RcKS1. Both RcKSL2 and RcKSL3 also are selectively reacting with ent-CPP with RcKSL2 producing primarily ent-trachylobane (70%) as well as smaller amounts of ent-kaurene (30%), and RcKSL3 producing ent-sandaracopimaradiene (94%) (EC 4.2.3.29) along with small amounts of ent-labdatriene (3%) and ent-pimaradiene (3%). RcKSL4 seems to be inactive, with no products evident from any substrate, but upon synthesis of a codon-optimized gene for the corrected aa sequence and functional analysis, RcKSL4 selectively reacts with ent-CPP and produces largely ent-beyerene (95%) along with very small amounts of ent-atiserene (4%) and ent-kaurene (1%). The enzymes belong to the terpene synthase family and is a class I diterpene synthase)
Localisation: chloroplast; the predicted RcKSL3 aa sequence does appear to have a significantly longer N-terminal transit peptide than the other RcKSL
Variants: Q676T (site-directed mutagenesis of isozyme RcKSL3, mutation of the residue results in 2fold decrease of the amount of ent-sandaracopimaradiene compared to the wild-type enzyme)
Cloning: molecular phylogenetic analysis and tree, sequence comparisons, overview. The predicted RcKSL3 encodes an active enzyme, isozyme determination and phylogenetic analysis and tree, sequence comparisons, the synthetic RcKS(L) isozyme is truncated to remove the N-terminal plastid-directing transit peptide sequences, it is individually subcloned into compatible expression vectors and coexpressed with either the geranylgeranyl phosphate synthase (GGPS), or the GGPS along with a CPS (EC 5.5.1.13) for recombinant expression in Escherichia coli
Names used: KS(-like) enzyme; KS(L); RcKS(L); RcKSL3